Cerebellum development enabled by tars2 Drer
GO-CAM causal activity model. Organism: Danio rerio.

Activities:
1. activity of tars2 [PMID 37454282]
   is causally upstream of or within skeletal muscle fiber development [PMID 37454282]
2. activity of tars2 [PMID 37454282]
   is causally upstream of or within cerebellum development [PMID 37454282]

Gene products: tars2